Curated chemical-gene interactions, Comparative Toxicogenomics Database
Organism: Mus musculus

The compound results in decreased activity of protein:
- Esr1 (PMID 23170834)

The compound results in decreased expression of mRNA:
- Esr1 (PMID 31225646)

Interactions in context:
- [the compound co-treated with Dibutyl Phthalate] results in increased activity of CASP3 protein (PMID 27581038)
- the compound inhibits the reaction [azadirachtin results in increased expression of ESR1 mRNA] (PMID 31225646)
- the compound inhibits the reaction [azadirachtin results in increased expression of ESR1 protein] (PMID 31225646)
- [the compound results in decreased activity of ESR1 protein] which results in decreased susceptibility to notoginsenoside R1 (PMID 23170834)
- the compound inhibits the reaction [Estradiol results in increased expression of KISS1 mRNA] (PMID 29939337)
- [4-(6-bromo-1,3-benzodioxol-5-yl)-3a,4,5,9b-3H-cyclopenta(c)quinoline co-treated with the compound co-treated with 4-(2-phenyl-5,7-bis(trifluoromethyl)pyrazolo(1,5-a)pyrimidin-3-yl)phenol] inhibits the reaction [Dieldrin results in increased phosphorylation of MAPK1 protein] (PMID 21278053)
- [4-(6-bromo-1,3-benzodioxol-5-yl)-3a,4,5,9b-3H-cyclopenta(c)quinoline co-treated with the compound co-treated with 4-(2-phenyl-5,7-bis(trifluoromethyl)pyrazolo(1,5-a)pyrimidin-3-yl)phenol] inhibits the reaction [Dieldrin results in increased phosphorylation of MAPK3 protein] (PMID 21278053)

Effects on cell and tissue processes:
- the compound inhibits the reaction [bazedoxifene inhibits the reaction [Oxygen deficiency results in increased lactate dehydrogenase activity]], in Embryo, Mammalian, Neocortex, Cells, Cultured, Extracellular Fluid (PMID 28859903)
- the compound promotes the reaction [Dibutyl Phthalate results in increased lactate dehydrogenase activity], in Neocortex, Neurons, Cells, Cultured (PMID 27581038)
- the compound inhibits the reaction [Diazinon results in increased lipid droplet formation], in 3T3-L1 Cells, Adipocytes (PMID 33872936)
- the compound inhibits the reaction [phoxim results in increased lipid droplet formation], in 3T3-L1 Cells, Adipocytes (PMID 33872936)
- the compound inhibits the reaction [terbufos results in increased lipid droplet formation], in 3T3-L1 Cells, Adipocytes (PMID 33872936)
- the compound inhibits the reaction [tolclofos-methyl results in increased lipid droplet formation], in 3T3-L1 Cells, Adipocytes (PMID 33872936)
- the compound results in increased negative regulation of alkaline phosphatase activity, in Osteoblasts, Cells, Cultured (PMID 31225646)
- the compound inhibits the reaction [azadirachtin results in increased positive regulation of alkaline phosphatase activity], in Osteoblasts, Cells, Cultured (PMID 31225646)

Compound: 1,3-bis(4-hydroxyphenyl)-4-methyl-5-(4-(2-piperidinylethoxy)phenol)-1H-pyrazole (MeSH C524478)
